Reaction catalysed:
- a ganglioside GM2 (d18:1(4E)) + UDP-alpha-D-galactose = a ganglioside GM1 (d18:1(4E)) + UDP + H(+)
Rhea reactions: a ganglioside GM2 (d18:1(4E)) + UDP-alpha-D-galactose = a ganglioside GM1 (d18:1(4E)) + UDP + H(+) (RHEA:16773)
Pathways recorded on its proteins:
- Protein modification; protein glycosylation (4)

Swiss-Prot proteins (4 in 4 organisms):
- Canis lupus familiaris (Dog) (Canis familiaris): B3GALT4 (Q5TJE8)
- Homo sapiens (Human): B3GALT4 (O96024)
- Mus musculus (Mouse): B3galt4 (Q9Z0F0)
- Rattus norvegicus (Rat): B3galt4 (O88178)

This is EC 2.4.1.62, ganglioside galactosyltransferase.
Class: Transferases (EC 2.-.-.-) > Glycosyltransferases (EC 2.4.-.-) > Hexosyltransferases (EC 2.4.1.-)
Comments:
- The substrate is also known as gangloside GM2, the product as gangloside GM1a.
